ARL3 (SGD:S000005972)
Organism: Saccharomyces cerevisiae S288C
Type: Gene Ontology causal activity model

Annotated activities:
- ARL3 has GTPase activity [direct assay: PMID 9920936]
- ARL3 acts in Golgi to plasma membrane protein transport [mutant phenotype: PMID 16926193]
- ARL3 acts in protein localization to Golgi apparatus (input IMH1) [mutant phenotype: PMID 12620189]
- ARL3 acts in intracellular protein transport [mutant phenotype: PMID 9920936]
- ARL3 acts in protein localization to Golgi apparatus (input ARL1; input IMH1) [mutant phenotype: PMID 26966233]
- ARL3 acts in response to endoplasmic reticulum stress [mutant phenotype: PMID 26966233]
Other statements:
- ARL3 (located in Golgi apparatus) [direct assay: PMID 15077114]
- ARL3 (located in cytosol) [high throughput direct assay: PMID 26928762]
- ARL3 (located in nuclear outer membrane-endoplasmic reticulum membrane network) [direct assay: PMID 9920936]